DTTP biosynthesis in Cupriavidus metallidurans (strain ATCC 43123 / DSM 2839 / NBRC 102507 / CH34) (Ralstonia metallidurans)

Class: Pyrimidine metabolism

Member: Thymidylate synthase, gene thyA (Rmet_2568), UniProt Q1LK81, EC 2.1.1.45
  dUMP + (6R)-5,10-methylene-5,6,7,8-tetrahydrofolate = 7,8-dihydrofolate + dTMP [RHEA:12104]
  Location: Cytoplasm
  Evidence for the pathway: by sequence model
